Pathway figure: Molecular structure of betaine
Paper: Betaine in Inflammation: Mechanistic Aspects and Applications. Guangfu Zhao, et al. Front Immunol. 2018;9:1070. PMC5976740, F1
Automatic matches of the figure's words to Homo sapiens gene names (unchecked): ACSM3

Caption: (A) Molecular structure of betaine. (B) Metabolism of betaine and related sulfur amino acids (SAAs). Betaine is a substrate of choline and can be converted to DMG via demethylation to ultimately become glycine. Most of these reactions occur in the mitochondria. The demethylation reaction converts homocysteine to methionine and can be replaced by 5-methyl-THF, which can catalyze methylation to form THF. Then, methionine is successively converted to SAM and finally to homocysteine to form the methionine cycle. Homocysteine can also go through the transsulfuration pathway to form cystathionine, cysteine, taurine, or glutathione. The enzymes mentioned in this review are shown and marked in the cycle with individual numbers. 1. Betaine-homocysteine methyltransferase (BHMT); 2. Methionine synthase (MS); 3. Methionine adenosyltransferase (MAT); 4. SAM-dependent methyltransferases; 5. S-adenosylhomocysteine hydrolase; 6. Cystathionine β-synthase (CBS); 7. Cysteine dioxygenase (CDO); 8. γ-glutamylcysteine synthetase (GCS). THF, tetrahydrofolate; SAM, S-adenosyl-L-methionine; SAH S-adenosyl-L-homocysteine; DMG, N,N-dimethylglycine.
